Data on one enzyme class from the literature (BRENDA)
Reaction: geranyl diphosphate + H2O = geranyl phosphate + phosphate

Natural substrates and products:
- geranyl diphosphate + H2O -> geranyl phosphate + phosphate; Arabidopsis thaliana [Liu 2018]

Substrates and products:
- very low activity with 8-oxo-dGTP and dGTP, substrates of Arabidospis thaliana Nudx1, EC 3.6.1.; Rosa hybrid cultivar [Magnard 2015]
- farnesyl diphosphate + H2O -> farnesyl phosphate + phosphate; Rosa hybrid cultivar [Magnard 2015]
- geranyl diphosphate + H2O -> geranyl phosphate + phosphate; Rosa hybrid cultivar [Magnard 2015]

KM:
- 0.00014 mM for geranyl diphosphate (pH not specified in the publication, temperature not specified in the publication); Rosa hybrid cultivar [Magnard 2015]
- 0.00048 mM for farnesyl diphosphate (pH not specified in the publication, temperature not specified in the publication); Rosa hybrid cultivar [Magnard 2015]

Function:
- physiological function (compared with control, petals expressing a isoformNUDX1 RNAi construct have fewer monoterpenes. Amounts of other volatiles are unaffected. Transient expression in Nicotiana benthamiana leads to enzyme accumulation in leaves and accumulation of geraniol and geraniol glycosides); Rosa hybrid cultivar [Magnard 2015]

Localisation:
- cytoplasm; Rosa hybrid cultivar [Magnard 2015]

Source tissue:
- little to no expression in stamens, sepals, or young leaves; Rosa hybrid cultivar [Magnard 2015]
- flower (high expression levels in fully opened flower); Rosa hybrid cultivar [Magnard 2015]
- petal; Rosa hybrid cultivar [Magnard 2015]

Variants:
- E56A (inactive); Arabidopsis thaliana [Liu 2018]
- F127N (the mutant shows reduced activity compared to the wild type enzyme); Arabidopsis thaliana [Liu 2018]
- F127N/P129N (the mutant shows reduced activity compared to the wild type enzyme); Arabidopsis thaliana [Liu 2018]
- F134N (the mutation decreases the enzyme activity by nearly half or more); Arabidopsis thaliana [Liu 2018]
- F134N (the mutation leads to severely compromised hydrolase activity toward geranyl diphosphate); Arabidopsis thaliana [Liu 2018]
- F78N (the mutant shows reduced activity compared to the wild type enzyme); Arabidopsis thaliana [Liu 2018]
- F85N (the mutation decreases the enzyme activity by nearly half or more); Arabidopsis thaliana [Liu 2018]
- H42A (the mutant shows strongly reduced activity compared to the wild type enzyme); Arabidopsis thaliana [Liu 2018]
- H49A (the mutation exhibits little effect on the catalytic reaction); Arabidopsis thaliana [Liu 2018]
- L38N (the mutant shows reduced activity compared to the wild type enzyme); Arabidopsis thaliana [Liu 2018]
- L45N (the mutation leads to severely compromised hydrolase activity toward geranyl diphosphate); Arabidopsis thaliana [Liu 2018]
- P129N (the mutant shows reduced activity compared to the wild type enzyme); Arabidopsis thaliana [Liu 2018]
- P136N (the mutation exhibits little effect on the catalytic reaction); Arabidopsis thaliana [Liu 2018]
- P136N (the mutation leads to severely compromised hydrolase activity toward geranyl diphosphate); Arabidopsis thaliana [Liu 2018]
- R27A (the mutant shows strongly reduced activity compared to the wild type enzyme); Arabidopsis thaliana [Liu 2018]
- R34A (the mutation leads to severely compromised hydrolase activity toward geranyl diphosphate); Arabidopsis thaliana [Liu 2018]
- V10K (the mutation leads to the dissociation of the enzyme dimer); Arabidopsis thaliana [Liu 2018]
- V13N (the mutant shows reduced activity compared to the wild type enzyme); Arabidopsis thaliana [Liu 2018]
- V20N (the mutation decreases the enzyme activity by nearly half or more); Arabidopsis thaliana [Liu 2018]
- Y87A (the mutant shows strongly reduced activity compared to the wild type enzyme); Arabidopsis thaliana [Liu 2018]
- Y94A (the mutation leads to severely compromised hydrolase activity toward geranyl diphosphate); Arabidopsis thaliana [Liu 2018]

Subunits:
- x * 16800, SDS-PAGE and calculated; Rosa hybrid cultivar [Magnard 2015]
- dimer; Arabidopsis thaliana [Liu 2018]

Molecular weight:
- 16800 Da (x * 16800, SDS-PAGE and calculated); Rosa hybrid cultivar [Magnard 2015]

pH optimum:
- 8; Rosa hybrid cultivar [Magnard 2015]

pH range:
- 6 (very low activity below); Rosa hybrid cultivar [Magnard 2015]

Crystal structure:
- hanging drop vapor diffusion method, using; Arabidopsis thaliana [Liu 2018]

Enzyme: EC 3.6.1.68: geranyl diphosphate phosphohydrolase.
Class: Hydrolases > Acting on acid anhydrides > In phosphorus-containing anhydrides
Synonyms: NUDX1
MetaCyc pathways: geraniol biosynthesis (cytosol); juvenile hormone III biosynthesis I
Protein:
- Arabidopsis thaliana [Liu 2018]
- NUDIX1 (M4I1C6); Rosa hybrid cultivar [Magnard 2015]
Names used:
- Nudix1; Arabidopsis thaliana [Liu 2018]
- NUDX1; Rosa hybrid cultivar, Arabidopsis thaliana [Magnard 2015, Liu 2018]

References:
[Magnard 2015] Magnard, J.; Roccia, A.; Caissard, J.; Vergne, P.; Sun, P.; Hecquet, R.; Dubois, A.; Oyant, L.; Jullien, F.; Nicole, F.; Raymond, O.; Huguet, S.; Baltenweck, R.; Meyer, S.; Claudel, P.; Jeauffre, J.; Rohmer, M.; Foucher, F.; Hugueney, P.; Bendahmane, M. PLANT VOLATILES. Biosynthesis of monoterpene scent compounds in roses (2015), Science, 349, 81-83.
[Liu 2018] Liu, J.; Guan, Z.; Liu, H.; Qi, L.; Zhang, D.; Zou, T.; Yin, P. Structural insights into the substrate recognition mechanism of Arabidopsis GPP-bound NUDX1 for noncanonical monoterpene biosynthesis (2018), Mol. Plant, 11, 218-221 .